Long noncoding RNA LINP1 regulates double strand DNA break repair in triple negative breast cancer
Long noncoding RNA LINP1 regulates double strand DNA break repair in triple negative breast cancer. Youyou Zhang, et al. Nat Struct Mol Biol. 2016 Jun;23(6):522-530. PMC4927085, F8

In response to DSBs, Ku80 and Ku70 associate with the broken ends, forming a clamp-like complex, and then recruit DNA-PKcs to the damaged site. Other processing proteins, including Artemis, DNA ligase IV, XRCC4 and XLF, assemble with the Ku80-70 and DNAPK complex, permitting repair the DNA. The lncRNA LINP1 can enhance NHEJ activity by providing a scaffold for Ku80 and DNA-PKcs. Once DSB occurs, Ku80 but not Ku70 recruits LINP1 to the damaged DNA; LINP1 then stabilizes the Ku80 and DNA-PKcs complex, increasing the NHEJ-mediated DNA repair activity.

Automatic matches of the figure's words to Homo sapiens gene names (unchecked): ATM, LINP1, LIG4, EGFR
Automatic matches of the figure's words to Mus musculus gene names (unchecked): Atm, Lig4, Egfr
